Regulon: PIP2 regulon
Species: Saccharomyces cerevisiae S288c
Database: YEASTRACT+
Systematic name: YOR363C
Product: oleate-activated transcription factor PIP2
Targets: 1403 genes: 294 with DNA binding evidence, 1178 with expression evidence, 69 with both
Sign: positive means that the factor raises the gene's expression

EMSA (direct evidence; Stroobants 1999, PMID 10403405). Strain S288c. Condition: in vitro. Genes bound (1):
INO1

EMSA (direct evidence; Rottensteiner 2002, PMID 12071844). Strain BJ1991. Condition: Cells grown in YPD (0.05% glucose) medium with 0.2% oleic acid for 18 h. Genes bound (2):
POT1, ANT1

EMSA (direct evidence; Rottensteiner 2003, PMID 12709061). Strain S288c. Genes bound (1):
PEX25

ChIP (direct evidence; Karpichev 2008, PMID 18285336). Strain S288c. Condition: Exponential phase cells cultivated in YP growth medium containing 2% glycerol as carbon source. Genes bound (12):
PEX5, CTA1, IZH1, POT1, QDR1, ECI1, DUS3, PEX11, IZH4, CRC1, SER1, PIP2

ChIP (direct evidence; Karpichev 2008, PMID 18285336). Strain S288c. Genes bound (2):
POX1, IZH2

ChIP (direct evidence; Wan 2013, PMID 23088601). Strain S288c. Condition: induction in oleate (1-6 h). Genes bound (2):
POT1, PIP2

ChIP-exo (direct evidence; Holland 2019, PMID 30976803). Strain CEN.PK 113-5D. Condition: Cells were cultivated in chemostats in anaerobic glucose limited medium with a dilution rate of 0.1 h-1 at 30.C. Samples were collected after steady state was achieved for 48-60 h. Genes bound (28):
GLT1, UGA3, RRP42, TMA17, IPT1, VHS1, FAA2, RIM101, POT1, BNR1, VHR1, INO1, SNA3, NNK1, FOX2, DUS3, SFP1, CAT2, SKY1, GUA1, DIA1, PDR16, IDP3, IZH2, CRC1,
HSH49, PIP2, EEB1

ChIP-exo (direct evidence; Rossi 2021, PMID 33692541). Strain BY4741. Condition: YPD medium, 25.C. Genes bound (19):
TEF2, SRD1, GLT1, UGA3, RRP42, TMA17, IPT1, SDS23, OLE1, CAX4, POT1, BNR1, SLS1, RRN5, PYP1, IDP3, HSH49, TEF1, YGR035W-A

EMSA (direct evidence; Karpichev 1997, PMID 8972187). Strain S288c. Condition: in vitro. Genes bound (1):
POX1

Chip-on-chip (direct evidence; Harbison 2004, PMID 15343339). Strain S288c. Condition: YPD medium; mid-log phase. Genes bound (36):
VMA2, TBS1, APD1, GDT1, SDS24, YDR048C, PEX7, UME6, MSS4, CTA1, GLC3, FAA2, MRF1, BUB1, TOM71, QDR1, XBP1, YIL100W, RPS24B, RPA34, HAM1, YJR071W, IDP2, LIP2, VPS34,
TCB3, TRF5, ATG34, RAX1, RBG1, FUN12, MTW1, TPD3, AVT5, GAL10, GAL1

ChIP-exo (direct evidence; Bergenholm 2018, PMID 30073202). Strain CEN.PK 113-5D. Condition: Steady state chemostat cultivation at 30 .C in oxygen- and glucose-limited minimal medium containing vitamins and trace metals and maintained at pH 5.0. Genes bound (40):
APA1, GLT1, UGA3, SLM3, RUB1, APT2, VHR2, ICL1, DPC29, YGR035C, CAX4, ENP2, WSC4, RIM101, INO1, YJL150W, FOX2, TOF2, YNL018C, PYP1, IDP3, BSC6, MED7, MDH2, TRM13,
CRC1, RAS1, RRP36, YOR289W, FIT3, EEB1, SEC62, AEP3, RDN25-2, YGR146C-A, RDN37-2, YNCN0012C, YNCN0015W, YNCK0016W, RDN5-1

ChIP-exo (direct evidence; Bergenholm 2018, PMID 30073202). Strain CEN.PK 113-5D. Condition: Steady state aerobic chemostat cultivation at 30 .C in glucose-limited minimal medium containing vitamins and trace metals and maintained at pH 5.0. Genes bound (124):
YCR006C, GLT1, UGA3, RRP42, TMA17, YDL109C, MDH3, MCH1, IPT1, SNF11, GIS1, GCD6, AHA1, ADR1, PRP28, PEX5, TRS23, VHS1, CTA1, RRP45, MRP20, PDR15, PKH1, IZH1, PRB1,
SOM1, HEM14, FAA2, PIC2, PTP3, COM2, RPS26B, PAU5, YFR056C, FZF1, HXK2, CHC1, POX1, MET13, TOS8, SDS23, OLE1, YGR035C, CAX4, RNR4, VMA22, RPP1, POT1, BNR1, RGI2,
VHR1, ELO1, INO1, SNA3, YJL150W, MNN4, LOT5, FAS1, HAP4, FOX2, SRP40, PTR2, YLR140W, PUT1, ACS2, RNH203, DUS3, YLR402W, RRN11, CAT2, PEX9, LAF1, YPK2, YMR315W, DIA1,
ZWF1, NAR1, PDR16, NSG2, YCK2, MPF1, PYP1, IDP3, YNR001W-A, TIM23, RCF2, YOL131W, MDH2, TRM13, LPL1, CRC1, RAS1, VAM3, RGS2, TPO4, MOD5, FMP40, FLC1, EEB1, SEC62,
SEC16, YPR063C, ROX1, ANT1, SCD6, AI5_BETA, CYC3, PRX1, KIP1, RDN25-2, YDR210C-C, YDR246W-A, YER053C-A, YGR035W-A, SUF10, RDN37-2, YJL077W-B, SUP17, YDR210C-D, YNCJ0005C, YNCE0016C, YNCG0040C, RDN5-1, YJL077W-A

ChIP-exo (direct evidence; Bergenholm 2018, PMID 30073202). Strain CEN.PK 113-5D. Condition: Steady state aerobic chemostat cultivation at 30 .C in nitrogen-limited minimal medium containing vitamins and trace metals and maintained at pH 5.0. Genes bound (53):
CWH43, PRR2, SRP14, RAM1, VHS1, HEM14, GPP2, CHC1, POX1, YGR035C, CAX4, PAL2, VHR1, HSP150, CIS3, RPS5, MMO1, FOX2, RHO4, YLR140W, PUT1, IMD4, CYB2, RRN11, CAT2,
LAF1, YPK2, MYO5, EUC1, YMR193C-A, TRF5, MPF1, BOP3, YNR005C, RCF2, PUP1, SME1, YOR289W, SNF2, FAA1, HSH49, EEB1, SEC62, RPL21B, TFC3, RDN25-2, YDR246W-A, YGL006W-A, SNR11, RDN37-2,
SUP17, YNCN0009W, RDN5-1

ChIP-exo (direct evidence; Bergenholm 2018, PMID 30073202). Strain CEN.PK 113-5D. Condition: Steady state aerobic chemostat cultivation at 30 .C in ethanol-limited minimal medium containing vitamins and trace metals and maintained at pH 5.0. Genes bound (113):
GLT1, UGA3, RRP42, TMA17, YDL109C, POL3, MDH3, VAM6, STP4, SIT4, ENA1, RSM10, IPT1, SNF11, RTN1, LYS4, PEX5, MHR1, SUR2, MRP20, PDR15, PKH1, IZH1, HEM14, FAA2,
RPS8B, SSA4, COM2, RPS26B, YFL051C, HAC1, AGX1, FZF1, HXK2, RRT6, TIP20, SDS23, OLE1, YGR035C, CAX4, RME1, TAM41, VPS62, BTN2, YGR242W, MPC3, SOL4, MGA1, WSC4, RIM101,
ERG11, ANS1, YHS7, CHS7, DSE2, PRK1, RSM25, VHR1, ELO1, LOT5, FAS1, YKL136W, HAP4, FOX2, YLR152C, ACS2, DUS3, YLR402W, PEX9, MSN2, CCS1, LAF1, YPK2, GID8, GAT2,
NDE1, TIF34, YMR320W, YMR321C, ZWF1, NAR1, PDR16, YNL184C, YNL179C, MPF1, PYP1, IDP3, TIM23, RCF2, MNT4, FRE4, PEX11, PSF3, MDH2, TRM13, PHM7, KTR1, CRC1, RAS1, SEC62,
TFC3, NUP60, YBR064W, ECM2, TIP1, BAP2, RDN25-2, YHR007C-A, RDN37-2, SUP17, YNCL0009C, YNCN0004W, RDN5-1

ChIP-exo (direct evidence; Holland 2019, PMID 30976803). Strain CEN.PK 113-5D. Condition: Cells were cultivated in chemostats in ethanol limited medium with a dilution rate of 0.1 h-1 at 30.C. Samples were collected after steady state was achieved for 48-60 h. Genes bound (68):
IFA38, PMP1, GLT1, UGA3, RRP42, TMA17, MDH3, IPT1, PRP28, PEX5, VHS1, CTA1, SUR2, PDR15, PKH1, IZH1, PRB1, SOM1, FAA2, ICL1, COM2, HXK2, CHC1, POX1, TOS8,
SDS23, RIM101, POT1, BNR1, VHR1, ELO1, CDC6, INO1, SNA3, NNK1, HAP4, FOX2, ACS2, RNH203, DUS3, SFP1, CAT2, MSN2, GID8, NDE1, MGL2, SKY1, GUA1, DIA1, ZWF1,
PDR16, SPS19, IDP3, MDH2, TRM13, PHM7, IZH2, LPX1, CRC1, DCI1, TPO4, HSH49, PIP2, EEB1, ROX1, ANT1, SCD6, ECM13

ChIP-exo (direct evidence; Holland 2019, PMID 30976803). Strain CEN.PK 113-5D. Condition: Cells were cultivated in chemostats in respiratory glucose limited medium with a dilution rate of 0.1 h-1 at 30.C. Samples were collected after steady state was achieved for 48-60 h. Genes bound (73):
IFA38, PMP1, GLT1, UGA3, RRP42, TMA17, MDH3, IPT1, PRP28, PEX5, VHS1, CTA1, SUR2, PDR15, PKH1, IZH1, PRB1, SOM1, FAA2, ICL1, COM2, LSM5, HXK2, CHC1, POX1,
TOS8, SDS23, RIM101, POT1, BNR1, VHR1, ELO1, CDC6, INO1, SNA3, TES1, PXA2, NNK1, HAP4, FOX2, TPO1, ACS2, RNH203, DUS3, SFP1, CAT2, MSN2, GID8, NDE1, MGL2,
SKY1, GUA1, DIA1, ZWF1, PDR16, SPS19, IDP3, MDH2, TRM13, PHM7, PEX15, IZH2, LPX1, CRC1, DCI1, TPO4, HSH49, PIP2, EEB1, ROX1, ANT1, SCD6, ECM13

ChIP-exo (direct evidence; Holland 2019, PMID 30976803). Strain CEN.PK 113-5D. Condition: Cells were cultivated in chemostats in nitrogen limited medium with a dilution rate of 0.1 h-1 at 30.C. Samples were collected after steady state was achieved for 48-60 h. Genes bound (43):
PMP1, GLT1, UGA3, RRP42, TMA17, MDH3, IPT1, PRP28, PEX5, VHS1, PDR15, FAA2, COM2, CHC1, POX1, RIM101, POT1, BNR1, ELO1, CDC6, INO1, SNA3, NNK1, FOX2, CAT2,
MGL2, SKY1, GUA1, DIA1, SPS19, IDP3, MDH2, TRM13, IZH2, LPX1, CRC1, DCI1, TPO4, HSH49, PIP2, EEB1, ANT1, SCD6

lacZ - wt vs TF mutant (indirect evidence; Gurvitz 1999, PMID 10589836). Strain S288c. Condition: oleic acid-containing medium. Genes positively regulated (1):
SPS19

Northern blot - wt vs TF mutant (indirect evidence; Gurvitz 2000, PMID 11170837). Strain S288c. Condition: growth in YP with 0,2% oleic acid and 0.02% Tween 80. Genes positively regulated (2):
CTA1, POT1

lacZ - wt vs TF mutant (indirect evidence; Gurvitz 2000, PMID 11170837). Strain S288c. Condition: growth in YP with 0,2% oleic acid and 0.02% Tween 80. Genes positively regulated (1):
SPS19

lacZ - wt vs TF mutant (indirect evidence; Rottensteiner 2002, PMID 12071844). Strain MF24-6x. Condition: Cells grown in YPD (0.05% glucose) medium with 0.2% oleic acid for 18 h. Genes positively regulated (1):
CTA1

Western blot - wt vs TF mutant (indirect evidence; Rottensteiner 2002, PMID 12071844). Strain BJ1991. Condition: Cells grown in fatty acid medium with 0.01% oleic acid or 0.001% lauric acid for 12 h. Genes positively regulated (2):
CTA1, POT1

Northern blot - wt vs TF mutant (indirect evidence; Rottensteiner 2002, PMID 12071844). Strain BJ1991. Condition: Cells grown in YP medium plus 2% ethanol w/ or w/o 100 microg/mL cycloheximide exposed to 0.2% oleic acid for 30-120 min. Genes positively regulated (1):
POT1

Western blot - wt vs TF mutant (indirect evidence; Rottensteiner 2002, PMID 12071844). Strain BJ1991. Condition: Cells grown in YPD (0.05% glucose) medium with 0.2% oleic acid. Genes positively regulated (2):
POT1, ANT1

Northern blot - wt vs TF overexpression (indirect evidence; Rottensteiner 2002, PMID 12071844). Strain BJ1991. Condition: Cells grown in YP medium plus 2% ethanol w/ 100 microg/mL cycloheximide exposed to 0.2% oleic acid for 30-120 min. Genes positively regulated (1):
POT1

lacZ - wt vs TF mutant (indirect evidence; Rottensteiner 2002, PMID 12071844). Strain BJ1991. Condition: Cells grown in YPD (0.05% glucose) medium with 0.2% oleic acid for 18 h. Genes positively regulated (1):
ANT1

lacZ - wt vs TF mutant (indirect evidence; Rottensteiner 2002, PMID 12071844). Strain BJ1991. Condition: Cells grown in YPD medium with 0.02% oleic acid and 2% ethanol for 12 or 26 h. Genes positively regulated (1):
ANT1

Microarray analysis - wt vs TF mutant (indirect evidence; Smith 2007, PMID 17551510). Strain BY4742 or BY4739. Condition: 5-h induction in oleate. Genes negatively regulated (27):
ICS2, CHA1, HSP30, PCL9, DLD2, ENT1, UPS3, STL1, GLC3, RNR4, FMP46, YPS1, ATG38, EXG1, PUN1, ISF1, YMR085W, MRPL44, NRD1, CMK2, YPL245W, HRR25, ALD6, RCR1, HSP26,
YPL276W, FDH2

lacZ - wt vs TF mutant (indirect evidence; Gurvitz 2009, PMID 19583587). Strain yAG561. Condition: Liquid oleic acid medium (YPO). Genes positively regulated (1):
SPS18

RT-PCR - wt vs TF mutant (indirect evidence; Gurvitz 2009, PMID 19583587). Strain yAG561. Condition: Liquid oleic acid medium (YPO). Genes positively regulated (2):
SPS18, SPS19

RT-PCR - wt vs TF mutant (indirect evidence; Gurvitz 2009, PMID 19583587). Strain yAG561. Condition: Liquid oleic acid medium (YPO). Genes negatively regulated (1):
SMK1

RT-PCR - wt vs TF mutant (indirect evidence; Ratnakumar 2010, PMID 20139423). Strain S288c. Condition: Glucose derepression; Exponential-phase cells cultivated for 1 h in synthetic growth medium containing 0.1% oleate + 3% glycerol. Genes positively regulated (5):
CTA1, FAA2, POX1, FOX2, SPS19

Microarray analysis - wt vs TF mutant (indirect evidence; Reimand 2010, PMID 20385592). Strain S288c. Condition: YPD medium; mid-log phase. Genes positively regulated (3):
YIR020W-A, YML057C-A, YML012C-A

Microarray analysis - wt vs TF mutant (indirect evidence; Reimand 2010, PMID 20385592). Strain S288c. Condition: YPD medium; mid-log phase. Genes negatively regulated (2):
YML094C-A, ABP140

lacZ - wt vs TF mutant (indirect evidence; Karpichev 1997, PMID 8972187). Strain S288c. Condition: cells grown in YP Glycerol medium. Genes negatively regulated (1):
CTA1

Northern blot - wt vs TF mutant (indirect evidence; Karpichev 1997, PMID 8972187). Strain S288c. Condition: cells grown in YP Glycerol medium with oleic acid (induction conditions). Genes positively regulated (1):
POT1

Northern blot - wt vs TF mutant (indirect evidence; Karpichev 1998, PMID 9774671). Strain W3031A. Condition: YP-Glycerol-Oleate. Genes positively regulated (12):
IFA38, POX1, POT1, YJL218W, TES1, FOX2, ECI1, SPS19, PEX11, CRC1, DCI1, EEB1

Northern blot - wt vs TF mutant (indirect evidence; Karpichev 1998, PMID 9774671). Strain W3031A. Condition: YP-Raffinose-Oleate. Genes positively regulated (1):
CIT1

Northern blot - wt vs TF mutant (indirect evidence; Karpichev 1998, PMID 9774671). Strain W3031A. Condition: YP-Glucose. Genes positively regulated (1):
IZH2

Microarray analysis - wt vs TF mutant (indirect evidence; Smith 2007, PMID 17551510). Strain BY4742 or BY4739. Condition: 5-h induction in oleate. Genes positively regulated (77):
PHO5, EXO84, YBR116C, TKL2, HBT1, MDH3, PRM7, YDL038C, VHS1, CTA1, YAP6, SUR2, SAM2, FAA2, CAF16, HSP12, POX1, YGR035C, CTT1, ARN2, RSC30, YHR140W, YHR145C, PEX18, YHR214W-A,
PHO12, CSS1, POT1, UBP7, GPP1, TES1, PXA2, FOX2, YKR012C, ECI1, SFH1, YLR419W, ALD3, GCV2, RIT1, ERR3, PEX6, YNL205C, SPS19, RPS7B, NCE103, IDP3, ACC1, LYS9, HPF1,
PEX11, IZH2, LPX1, CRC1, DCI1, TPO4, CPA1, YOR338W, PIP2, FIT3, PHR1, GRE1, NAB3, EEB1, ANT1, AI1, ATP8, COB, OLI1, YAR068W, ECM13, HIR1, RPS11B, TIP1, IST2,
YLR410W-A, YBL101W-A

Microarray analysis - WT vs TF Deletion (indirect evidence; Reimand 2010, PMID 20385592). Strain BY4741; S288C; R1158. Condition: Standard YPD conditions Dataset ewxtracted from The Longhorn Array Database (LAD). Transcription factor gene deletion. Genes negatively regulated (534):
YBR090C, TIM12, CMD1, YBR137W, YSY6, ARL1, POP7, SEC66, RPS6B, YBR190W, RPL21A, AIM4, ERV15, GPX2, DUT1, SRB6, TRS20, RIB5, POP4, MIC12, MRPL37, UBX7, YBR277C, PAF1, MRPL27,
KRR1, FYV5, GRX1, MXR2, CWH36, MRPL32, RBP95, RIM1, RPS14A, YCR043C, TAH1, IMG2, AHC2, YCR090C, HMRA1, YCR097W-A, OST4, NHP2, ARF1, RPL35A, RPL41A, RPL35B, RDI1, RPL41B, EXP1,
SRP14, RPS16B, RPP1A, RPL31A, COX9, UBC9, RPS29B, USO1, MRP10, PRP11, YDL011C, ATP16, YRB1, RSM10, EMC10, AIM7, RPS13, PAA1, SSS1, RRP1, GRX3, MRX14, RUB1, MTQ2, TAF10,
CSN9, CAB5, YDR209C, CPP2, HTB1, HTA1, RKM4, PHM6, HNT2, TIM11, SKP1, FCF1, CNL1, SEM1, FRQ1, ATP17, LSM6, YDR396W, NCB2, HPT1, RRP17, YDR413C, RPL12B, TIF35, RPS17B,
RPS18A, GUK1, MFA1, RPL27B, CWC21, MZM1, RPL37B, SMT3, GRX2, QCR7, BUD16, NOP16, NTF2, PRE1, SBH2, CHZ1, MXR1, CAJ1, ISD11, RSM18, RPL34A, HMF1, VTC1, ALD5, RPS24A,
LSM4, RPL23B, RPS26B, LSM5, RPL22B, CAF16, STE2, BUD27, SMX2, LOC1, YPI1, MIC19, RPL29, YFR035C, KGD4, ANK1, TAN1, EMC4, MTC3, COX13, RPS26A, RPL28, YGL102C, MMS2, MPC1,
RPB9, AGA2, RPL24A, RPL30, LEU1, TFG2, VMA7, THG1, RPS25A, ERV1, POP6, RPL26B, ACB1, SPT4, YGR064W, RPL11B, YGR114C, RPS23A, RPL24B, TIM13, YGR182C, CIR1, TRX2, RSM27, RTT102,
PXR1, RPL14B, TIM10, RPL27A, RPS27B, CUP1-1, CUP1-2, NOP10, LRP1, LSM12, SPL2, RPL42B, RPC10, MRPL6, BAT1, AIM20, RPL40A, REV7, TPM2, RPL16A, RRT14, YIL100W, RPS24B, ARC15, RPL34B,
APQ12, EMC5, FAF1, SNL1, BAR1, URM1, BET1, DJP1, SEC11, RPS22A, BUD19, GON7, ATG27, RPL17B, RFA3, QCR8, RPA34, RPB4, RPS21B, ALB1, PAM16, TMA22, LSM8, YJR023C, BNA1,
ISY1, APS2, RPA12, TMH11, STE18, YJR087W, RPL43B, VPS25, SOD1, TIM8, URA1, STE6, YKT6, EBP2, MRPL38, YKL169C, ELF1, RPS27A, MRPL31, CMC1, SRP21, OAC1, UTP11, YKL069W, YNK1,
YKL063C, TOA2, MDM35, CSE4, NFU1, YKL033W-A, MRT4, SFT1, RPL14A, MRP17, MET14, RPS21A, AIM29, RPL40B, COF1, LDB18, TPO1, EMC6, COX17, IRC25, SDO1, SNF7, COX12, TRX1, FCF2,
RPL22A, BUD28, SND2, SPC3, FYV7, LCL2, YLR125W, RMP1, SMD3, RPS31, APS1, RPL37A, YKE2, QRI5, RSA3, SSP120, VPS63, YPT6, TMA7, RPS28B, SMD2, RPS30A, SEC72, ATP14, HRI1,
UBC12, MRPL15, RPL38, YLR326W, RPS25B, GAS2, RPL26A, DIC1, YLR349W, GRX8, YLR365W, RPS22B, RPS29A, COX8, DUS4, RPL31B, URA4, RPN13, TSR2, LSM3, YLR456W, YML108W, CUE4, GIM5, YML084W,
ATP18, CFF1, BET5, RPL6A, SPC2, RCF1, RPS18B, RPS17A, MRPL39, YPT7, AIM34, BUD22, UBC7, IMP2, SUB1, YMR046W-A, YMR057C, TVP18, ABF2, SDD2, MED11, PKR1, ERG29, CIN4, MRPS17,
MRPL24, YMR193C-A, RPL36A, MRPL44, RPS10B, TAF9, RPL20A, YMR245W, YMR253C, GFD1, COX7, TIF11, SAP30, MRPL33, GOT1, LIP1, KRI1, MRPS18, RPS19B, YNL276C, ATX1, GIS2, SUI1, MRX7, YNL184C,
RPS3, RPL42A, IGO1, YNL150W, PGA2, LSM7, YNL146W, SRV2, FPR1, CPT1, YNL114C, CYB5, NOP15, RHO2, YNL089C, SWS2, TPM1, TOM7, OCA2, SNI445, GPI15, HHF2, PYP1, MRPL50, MPP6,
YNR025C, HUB1, RSM19, ESF2, CSS3, PSF3, NOP8, RIB4, RRP40, RPL25, MDH2, RPS19A, ZEO1, INO4, TPT1, REX4, ATP19, SDH5, RPS15, RPP2A, MIM1, HTZ1, UTP23, TSR3, YOR008C-A,
HSP10, SFM1, GLO4, TOM6, BUD21, YOR082C, VPS21, OST2, RPS30B, TOA1, YOR203W, RPB10, AIM41, RPB8, YOR225W, ISU2, RPL33B, DFR1, TMA16, NAT5, CDC31, RBL2, CAF20, YOR277C, PLP2,
YOR282W, YOR283W, RDL1, RDL2, RRP36, RPS10A, RRS1, BIL1, RRG7, YOR309C, RPL20B, SNC2, SNX3, RPS12, GDH1, ATP15, RPL36B, YAR1, CHP1, NIP7, RTC6, CBC2, DAP1, NOP53, POC4,
RPL33A, YPL142C, SPC29, YPL108W, YPL071C, CWC27, ARL3, SGF11, ELC1, MET31, EGD1, MRPS16, RET3, DSS4, ATP20, ERV2, RPL43A, YPR044C, YPR050C, MAK3, NHP6A, YPR053C, FCY1, LTP1, ECM1,
BOL3, YAL045C, POP5, SNC1, YAR053W, MIX23, ROX3, RPL32, SCS22, MRP21, RPL23A, YBL062W, IAI11, SEC17, ERD2, YBL028C, RPL19B, LSM2, POP8, LDB7, HTA2, NTH2, RER2, HHF1, HHT1,
FIG1, YBR053C, YBR062C, NRG2, ALG14, UBC4, RPL19A, LOG1, YER087C-A

Microarray analysis - WT vs TF Deletion (indirect evidence; Reimand 2010, PMID 20385592). Strain BY4741; S288C; R1158. Condition: Standard YPD conditions Dataset ewxtracted from The Longhorn Array Database (LAD). Transcription factor gene deletion. Genes positively regulated (551):
TEF2, TPS1, VMA2, ADH5, TOS1, SSE2, PGI1, YBR197C, KTR3, YBR220C, PCS60, ALG7, SSH1, SNF5, HMLALPHA1, YCL065W, FUS1, LEU2, NFS1, PGS1, PGK1, YCR013C, YCR023C, ELO2, MATALPHA1,
YCR041W, ARE1, THR4, SOL2, PAT1, ABP1, RDS1, SSB1, YDL228C, GGC1, BPL1, PPH21, VCX1, PHO2, QRI7, YDL038C, NOP1, RPL4B, ENA2, IPT1, TPS2, PPH3, SED1, ILT1, RLI1,
GIS1, TMS1, TMN2, VBA4, SAC6, SSY1, SEC1, STB3, YDR187C, CCT6, HEM1, LYS4, EXG2, AKR1, DPL1, SUR2, CFT1, YDR338C, HXT7, HXT6, HXT3, PAL1, ATO3, CIN10, SAM2,
DLD3, PRB1, PCM1, GLY1, RIP1, URA3, YND1, GCD11, SAH1, HOM3, FCY2, FCY21, ILV1, RSP5, GDI1, YER152C, OXA1, PDA1, YFL067W, TUB2, FRS2, SAD1, YFR006W, CSS2, DUG1,
RET2, ADH4, ZRT1, GUS1, DOC1, HAP2, VRG4, KIP3, SIP2, SPT16, YGL193C, VPS73, MF(ALPHA)2, YGL088W, HNM1, SDS23, SCW11, STT3, ERG4, CUL3, YGR011W, CAX4, ORM1, RME1, ESP1,
TEL2, MEP1, ASN2, VSB1, YGR137W, CYS4, CHO2, YIP1, RNR4, TYS1, CRH1, TDH3, ZPR1, SLI1, GPI1, DIE2, ENO1, YGR259C, TNA1, SCW4, BGL2, ZUO1, MAL11, YRF1-3, EFM1,
MUP3, GUT1, RIM101, AIM17, YHL008C, LAG1, ERG11, DED81, THR1, VMA16, RPN1, SLT2, ERC1, SSZ1, HXT5, YHR112C, DMA1, EPT1, ANS1, YCK1, CHS7, DSE2, SKG6, TDA11, ENO2,
GND1, GPI16, PTH1, ERG9, MNL1, SCH9, FLO5, YHR213W, YHR214W, YHR214W-A, IMD2, YHR219W, CSS1, YIL168W, SUC2, RRD1, MLP2, TAO3, SIM1, PRM5, SDP1, YIL102C, ICE2, YIL067C, RNR3,
NEO1, SYG1, CST6, BCY1, YIL032C, SSM4, YKE4, PAN1, YIR016W, LYS1, YIR044C, HSP150, CIS3, YAK1, GSH1, YJL017W, SAG1, TDH2, YJR020W, YJR037W, SSC1, TAH11, MIR1, ABM1, TDA4,
STE24, ATP2, YJR124C, MNS1, PMT4, YJR146W, HMS2, BAT2, YJR149W, DAN4, DAL5, SAC1, STE3, YKL177W, ZRT3, TPO5, PIR1, PIR3, SDH1, AVT3, TGL1, RCI50, MYO3, PGM1, PRR1,
MBR1, MDH1, TEF4, NUP100, FBA1, NUP120, DEF1, IXR1, CDC16, LAC1, AUR1, PRY2, ALY1, BCH2, UTH1, NAP1, TIF1, PTR2, GEX2, YLL067C, FRA1, POM33, DPS1, PSR1, MMM1,
ADE16, SMF3, AFB1, YLR041W, PDC1, FRE8, ERG3, FRS1, PER33, EMP70, ALT1, KIN2, CHA4, YPS3, APC2, CKI1, PDC5, ACS2, YLR156W, YLR177W, SAM1, THI7, YEF3, YSH1, CTS1,
EXG1, YLR302C, MET17, ACO1, NMA1, MID2, VRP1, YLR339C, RPP0, LUG1, ELO3, YLR374C, STP3, SEC61, YLR379W, STE23, CCW14, CST9, SFP1, VIP1, SPP382, IMD3, ECM30, MRPL4, ECM7,
HMG2, YRF1-4, ERG13, TUB3, PHO84, NDI1, NAB6, ATR1, VAN1, RPM2, UFO1, ALO1, TUB1, DAK1, CMP2, IMD4, AMD1, NDC1, USA1, NSE5, UBX2, PLB2, ANY1, HXT2, SEC59,
ERG5, MSN2, NAM7, ISF1, ADH3, ASC1, ASI1, RIM11, YMR141C, LDO45, YMR155W, CEP3, ALD3, EAR1, TOM40, PFK2, GAS3, FMP42, BCH1, PRM15, LCB1, ADH2, SCW10, ERR3, YNL337W,
COS1, KRE1, VNX1, MCK1, RIM21, SEC21, WSC2, PRM1, CAF120, MET2, LYP1, YIF1, NRD1, CRS1, SLA2, LAP3, KEX2, ALG9, RAP1, SSB2, WHI3, YNL190W, TDA7, SKO1, INN1,
KRE33, DMA2, YNL115C, APP1, MLF3, FKH2, SUN4, YDJ1, YNL057W, MSG5, LAP2, YNL033W, CRZ1, PUB1, PHO91, SEC12, ALG12, YNR042W, MVD1, AGA1, HOL1, BSC5, BDS1, HXT11, HPF1,
PFK27, SMF1, WSC3, ADH1, PRS5, YOL057W, GAS5, TAT2, TOS7, PLB3, IZH2, ALG6, SLG1, AUS1, RTS1, ROD1, AKR2, WHI2, RPL3, CYT1, MSA1, ALG8, NRT1, TGL5, LPX1,
OST3, YVC1, THI72, PTP2, MCT1, HER1, WTM2, HES1, SRL1, YOR248W, VPH1, TPO4, BUD7, MCH5, SLY41, FAA1, PMT3, LDB19, FRT1, SCD5, MIP1, PYK2, MEK1, YOR365C, AMF1,
RDR1, FRE3, FIT2, FRE5, FDH1, FEX1, ERR1, ERR2, FEX2, CLN2, YPL247C, FLC1, RKM1, NAB3, MF(ALPHA)1, MRN1, PPQ1, SPT14, PXA1, KES1, UME1, GIP3, HOS3, SSU1, RLM1,
GPI2, RGL1, TIM50, DIG1, CAM1, PMA2, SVL3, MET12, YPR012W, CMR3, APL4, SMK1, SEC8, TKL1, KRE6, BET2, PTA1, CDC24, CLN3, FUN19, PMT2, FUN26, CCR4, TPD3, CYS3,
MDM10, YAR062W, YAR064W, YAR068W, YAR075W, ALG3, HEK2, PET9, SCT1, GAL10, CDS1, RPL4A, TIP1, YBR075W, TOK1, PRY1, LAS21, NUP82, TDH1, IRC8, VPS53, YGR109W-A, YIL171W, LYS21, YAL069W,
YIL082W
